Signed pathway graph from NCI-PID. Organism: Homo sapiens.

VAMP2 activates or gives rise to (+) VAMP2 fragment 2 0-0; VAMP2 fragment 1 0-0; VAMP2 fragment 6 0-0; VAMP2 fragment 5 0-0; VAMP2 fragment 4 0-0; VAMP2 fragment 3 0-0
Digestive enzymes activates or gives rise to (+) BoNT F (Light/Heavy); BoNT D (Light/Heavy); BoNT E (Light/Heavy); BoNT A (Light/Heavy); BoNT B (Light/Heavy); BoNT C1 (Light/Heavy); BoNT G (Light/Heavy)
acidic pH activates or gives rise to (+) BoNT F Light Chain; BoNT E Light Chain; BoNT D Light Chain; BoNT C1 Light Chain; BoNT B Light Chain; BoNT A Light Chain; BoNT G Light Chain
Gangliosides and protein receptor (synaptotagmin I and II) activates or gives rise to (+) BoNT F Light Chain; BoNT E Light Chain; BoNT D Light Chain; BoNT C1 Light Chain; BoNT G Light Chain
BoNT C1 (Light /Heavy) activates or gives rise to (+) BoNT C1 Heavy Chain; BoNT C1 Light Chain
BoNT C1 Light Chain activates or gives rise to (+) SNAP25; STX1A; BoNT C1 Light Chain
STX1A inhibits (-) voltage-gated calcium channel complex
BoNT C1 Heavy Chain promotes (+) degradation (process)
3-4 diaminopyridine promotes (+) negative regulation of muscle contraction (process)
BoNT A precursor activates or gives rise to (+) BoNT A (Light/Heavy)
BoNT A (Light/Heavy) activates or gives rise to (+) BoNT A Heavy Chain; BoNT A Light Chain
BoNT A Heavy Chain promotes (+) degradation (process)
BoNT B precursor activates or gives rise to (+) BoNT B (Light/Heavy)
BoNT B (Light/Heavy) activates or gives rise to (+) BoNT B Heavy Chain; BoNT B Light Chain
BoNT B Heavy Chain promotes (+) degradation (process)
BoNT C1 precursor activates or gives rise to (+) BoNT C1 (Light/Heavy)
BoNT D precursor activates or gives rise to (+) BoNT D (Light/Heavy)
BoNT D (Light/Heavy) activates or gives rise to (+) BoNT D Heavy Chain; BoNT D Light Chain
BoNT D Light Chain activates or gives rise to (+) VAMP2 fragment 1 0-0; BoNT D Light Chain
BoNT D Heavy Chain promotes (+) degradation (process)
BoNT E precursor activates or gives rise to (+) BoNT E (Light/Heavy)
BoNT E (Light/Heavy) activates or gives rise to (+) BoNT E Heavy Chain; BoNT E Light Chain
BoNT E Light Chain activates or gives rise to (+) SNAP25; BoNT E Light Chain
BoNT E Heavy Chain promotes (+) degradation (process)
BoNT F precursor activates or gives rise to (+) BoNT F (Light/Heavy)
BoNT F (Light/Heavy) activates or gives rise to (+) BoNT F Heavy Chain; BoNT F Light Chain
BoNT F Light Chain activates or gives rise to (+) VAMP2 fragment 1 0-0; BoNT F Light Chain
BoNT F Heavy Chain promotes (+) degradation (process)
BoNT G precursor activates or gives rise to (+) BoNT G (Light/Heavy)
BoNT G (Light/Heavy) activates or gives rise to (+) BoNT G Heavy Chain; BoNT G Light Chain
BoNT G Light Chain activates or gives rise to (+) VAMP2 fragment 3 0-0; BoNT G Light Chain
BoNT G Heavy Chain promotes (+) degradation (process)
Gangliosides (gt1B) and protein receptor (synaptotagmin I and II) activates or gives rise to (+) BoNT B Light Chain
BoNT B Light Chain activates or gives rise to (+) VAMP2 fragment 5 0-0; BoNT B Light Chain
Gangliosides and protein receptor (synaptotagmin I) activates or gives rise to (+) BoNT A Light Chain
BoNT A Light Chain activates or gives rise to (+) SNAP25; BoNT A Light Chain
BoNT A Light Chain promotes (+) negative regulation of muscle contraction (process)
SNAP25 activates or gives rise to (+) SNAP25
STX1A/SNAP25/VAMP2 is a complex of VAMP2, SNAP25, STX1A
RAB3GAP2/RIMS1/UNC13B is a complex of RIMS1/UNC13B, RAB3GAP2
STXIA/STXBP1 is a complex of STXBP1, STX1A
STX1A/SNAP25 fragment 1/VAMP2 is a complex of STXIA/STXBP1, VAMP2 and STX1A fragments, RAB3GAP2/RIMS1/UNC13B, VAMP2, SNAP25, STX1A
regulation of action potential activates or gives rise to (+) voltage-gated calcium channel complex
voltage-gated calcium channel complex activates or gives rise to (+) Ca2+
ACh is released or formed from VAMP2 fragments, STX1A, SNAP25, Ca2+, STX1A/SNAP25 fragment 1/VAMP2, STX1A/SNAP25/VAMP2, ACh/Synaptotagmin 1
ACh/Synaptotagmin 1 is a complex of SYT1, ACh
ACh/CHRNA1 is a complex of CHRNA1, ACh
ACh/CHRNA1 promotes (+) muscle contraction (process)

Genes (9): CHRNA1, RAB3GAP2, RIMS1, SNAP25, STX1A, STXBP1, SYT1, UNC13B, VAMP2

Pathway: Effects of Botulinum toxin